Organism: Rhodopseudomonas palustris (strain BisB18)

Member: Bifunctional protein GlmU, gene glmU (RPC_2605), UniProt Q214N1, EC 2.7.7.23, 2.3.1.157
  alpha-D-glucosamine 1-phosphate + acetyl-CoA = N-acetyl-alpha-D-glucosamine 1-phosphate + CoA + H(+) [RHEA:13725]
  N-acetyl-alpha-D-glucosamine 1-phosphate + UTP + H(+) = UDP-N-acetyl-alpha-D-glucosamine + diphosphate [RHEA:13509]
  Cofactors: Mg(2+)
  Location: Cytoplasm
  Evidence for the pathway: by sequence model
Member: Lipid-A-disaccharide synthase, gene lpxB (RPC_2449), UniProt Q215D6, EC 2.4.1.182
  a lipid X + a UDP-2-N,3-O-bis[(3R)-3-hydroxyacyl]-alpha-D-glucosamine = a lipid A disaccharide + UDP + H(+) [RHEA:67828]
  Function: Condensation of UDP-2,3-diacylglucosamine and 2,3-diacylglucosamine-1-phosphate to form lipid A disaccharide, a precursor of lipid A, a phosphorylated glycolipid that anchors the lipopolysaccharide to the outer membrane of the cell.
  Evidence for the pathway: by sequence model
Member: UDP-3-O-acylglucosamine N-acyltransferase 1, gene lpxD1 (RPC_2445), UniProt Q215E0, EC 2.3.1.191
  a UDP-3-O-[(3R)-3-hydroxyacyl]-alpha-D-glucosamine + a (3R)-hydroxyacyl-[ACP] = a UDP-2-N,3-O-bis[(3R)-3-hydroxyacyl]-alpha-D-glucosamine + holo-[ACP] + H(+) [RHEA:53836]
  Evidence for the pathway: by sequence model
Member: UDP-3-O-acylglucosamine N-acyltransferase 2, gene lpxD2 (RPC_2464), UniProt Q215C1, EC 2.3.1.191
  a UDP-3-O-[(3R)-3-hydroxyacyl]-alpha-D-glucosamine + a (3R)-hydroxyacyl-[ACP] = a UDP-2-N,3-O-bis[(3R)-3-hydroxyacyl]-alpha-D-glucosamine + holo-[ACP] + H(+) [RHEA:53836]
  Function: Catalyzes the N-acylation of UDP-3-O-acylglucosamine using 3-hydroxyacyl-ACP as the acyl donor. Is involved in the biosynthesis of lipid A, a phosphorylated glycolipid that anchors the lipopolysaccharide to the outer membrane of the cell.
  Evidence for the pathway: by sequence model

Pathway: LPS lipid A biosynthesis (bacterial outer membrane biogenesis) in Rhodopseudomonas palustris (strain BisB18).
